CPD-18059 (cpd36218) in ModelSEED biochemistry

formula C29H43N2O9PRS, charge -2; SMILES *[NH2+][C@@H](COP(=O)([O-])OCC(C)(C)[C@@H](O)C(=O)NCCC(=O)NCCSC(=O)CC(=O)/C(C)=C/C=C/C(C)=C/C(C)=C/C(C)=C\C)C(*)=O

Synonyms: a (5E,7E,9E,11E,13Z)-5,9,11,13-tetramethylpentadeca-5,7,9,11,13-pentaene-2,4-dioyl-ACP; a (5E,7E,9E,11E,13Z)-5,9,11,13-tetramethylpentadeca-5,7,9,11,13-pentaene-2,4-dioyl-[acp]

MetaCyc CPD-18059

Formed in:
- 5 NADPH + 4 S-Adenosyl-L-methionine + Acetyl-CoA + 6 H+ + 6 Malonyl-CoA + ACP <=> 5 H2O + 5 NADP + 7 CoA + 6 CO2 + 4 S-Adenosyl-homocysteine + CPD-18059 (rxn47526)
Consumed in:
- ATP + NADPH + H+ + L-Homoserine + CPD-18059 <=> H2O + NADP + PPi + AMP + ACP + prefusarin (rxn44788)